trehalose-6-phosphate hydrolase (Trehalose-6-phosphate hydrolase, treC, UniProt P28904)

Organism: Escherichia coli K-12
EC: 3.2.1.93

Reactions catalysed:
α,α-Trehalose 6-phosphate + Water => β-D-Glucose 6-phosphate + β-D-Glucopyranuronic acid

Function:
Involved in catalytic activity. Alpha,alpha-trehalose 6-phosphate + H(2)O = D- glucose + D-glucose 6-phosphate.